Regulated entity: N(2)-formyl-N(1)-(5-phospho-beta-D-ribosyl)glycinamide(2-)
Type: small molecule
Organism: Homo sapiens
Identifier: CHEBI:147286

Curated causal relations that act on it:
- GART (Trifunctional purine biosynthetic protein adenosine-3) up-regulates the quantity of N(2)-formyl-N(1)-(5-phospho-beta-D-ribosyl)glycinamide(2-) (small molecule) by chemical modification.
  Evidence (PMID 33179964; Homo sapiens): The second enzyme in the DNPB pathway is trifunc tional GART (TGART), whose domains and activities include: glycinamide ribonucleotide synthase (GARS) that catalyzes the ATP-dependent process that uses 5- PRA and Gly to make glycinamide ribonucleotide (GAR); glycinamide ribonucleotide transformylase (GART) that transfers the formyl group of N10-formyltetrahydrofolate to GAR, generating formylglycinamide ribonucleotide (FGAR); and aminoimidazole ribonucleotide synthase (AIRS) that converts formylglycinamidine ribonucleotide (FGAM) to aminoimidazole ribonucleotide (AIR) in an ATP-dependent manner.
- 10-formyltetrahydrofolate(2-) (small molecule) up-regulates the quantity of N(2)-formyl-N(1)-(5-phospho-beta-D-ribosyl)glycinamide(2-) (small molecule) as its precursor.
  Evidence (PMID 11381136; Homo sapiens): The third step is catalyzed by the enzyme glycinamide ribonucleotide transformylase (GAR Tfase). The two folate-requiring reactions, glycinamide ribonucleotide transformylase (GAR Tfase) and aminoimidazole ribonucleotide transformylase (AICAR Tfase), have attracted particular attention because some of the most successful anticancer drugs to date have been folate antimetabolites such as methotrexate (3). These two enzymes carry out similar chemistry in catalyzing the transfer of a formyl group from 10-formyltetrahydrofolate to the amino group of the substrates GAR and AICAR to form fGAR and fAICAR.
- N(1)-(5-phospho-beta-D-ribosyl)glycinamide(1-) (small molecule) up-regulates the quantity of N(2)-formyl-N(1)-(5-phospho-beta-D-ribosyl)glycinamide(2-) (small molecule) as its precursor.
  Evidence (PMID 33179964; Homo sapiens): The second enzyme in the DNPB pathway is trifunc tional GART (TGART), whose domains and activities include: glycinamide ribonucleotide synthase (GARS) that catalyzes the ATP-dependent process that uses 5- PRA and Gly to make glycinamide ribonucleotide (GAR); glycinamide ribonucleotide transformylase (GART) that transfers the formyl group of N10-formyltetrahydrofolate to GAR, generating formylglycinamide ribonucleotide (FGAR); and aminoimidazole ribonucleotide synthase (AIRS) that converts formylglycinamidine ribonucleotide (FGAM) to aminoimidazole ribonucleotide (AIR) in an ATP-dependent manner.
- PFAS (Phosphoribosylformylglycinamidine synthase) down-regulates the quantity of N(2)-formyl-N(1)-(5-phospho-beta-D-ribosyl)glycinamide(2-) (small molecule) by chemical modification.
  Evidence (PMID 33179964; Homo sapiens): The first two reactions catalyzed by TGART are sequential and produce FGAR, which is then acted upon by the third enzyme in the pathway, formylglycinamidine synthase (PFAS/FGAMS).The transferred ammonia is then used to convert FGAR to FGAM. The FGAMS protein exhibits interesting biophys ical properties and will be covered later in this review. The FGAM produced by FGAMS is then converted into AIR by the AIRS domain of TGART, resulting in a five membered ring closure.